An enzyme

## Reaction
- ATP + ethanolamine = ADP + O-phosphoethanolamine

## Reactions in KEGG
- ATP + Ethanolamine <=> ADP + Ethanolamine phosphate (R01468)

## Substrates
- ATP; ethanolamine

## Products
- ADP; O-phosphoethanolamine

## Pathways
- Glycerophospholipid metabolism (map00564)
- Metabolic pathways (map01100)

The enzyme described above: ethanolamine kinase
EC 2.7.1.82
Class: Transferases > Transferring phosphorus-containing groups > Phosphotransferases with an alcohol group as acceptor
Systematic name: ATP:ethanolamine O-phosphotransferase
Also called: ethanolamine kinase (phosphorylating); ethanolamine phosphokinase

## Orthologs
- choline/ethanolamine kinase (CHK, K14156): human CHKA, CHKB; Arabidopsis CK1, AT1G74320, AT4G09760
- ethanolamine kinase (ETNK, EKI, K00894): human ETNK2, ETNK1; budding yeast EKI1; Arabidopsis emb1187

## History
- EC 2.7.1.82 created 1976

## References
- Faulkner A and Turner JM. Phosphorylation of ethanolamine in catabolism: biodegradative adenosine triphosphate-ethanolamine phosphotransferase and related enzymes in bacteria. Biochem Soc Trans 2:133-136 (1974)
- Sung CP and Johnstone RM. Phosphorylation of choline and ethanolamine in Ehrlich ascites-carcinoma cells. Biochem J 105:497-503 (1967) PMID:5626092
- Weinhold PA and Rethy VB. Ethanolamine phosphokinase: activity and properties during liver development. Biochim Biophys Acta 276:143-54 (1972) PMID:5047700
